Relations of Homo sapiens IGF2BP2 in Comparative Toxicogenomics Database, through Pathway Commons
This database curates links between chemicals and genes. Its gene-to-gene pairs are inferred by rule, often only because both genes are linked to the same chemical, so the cited papers may not show a direct effect.

IGF2BP2 changes the state of GSK3B [PMID 35226250]; IL18 [PMID 35226250]; IL1B [PMID 35226250]; NLRP3 [PMID 35226250].
IGF2BP2 controls expression of CASP1 [PMID 35226250]; NLRP3 [PMID 35226250].
IGF2BP2 has its expression controlled by FGF2 [PMID 37664457]; PPARA [PMID 19710929].
IGF2BP2 has its state changed by ABCB1 [PMID 25728017, 28903495]; ALAD [PMID 16341691, 19515364, 20510440, 28903495, 30025905, 30081045]; ALDH2 [PMID 28212632, 28903495]; BACH1 [PMID 28903495, 36096218]; GCLM [PMID 25728017, 28903495]; GSTT1 [PMID 25728017, 28903495]; HECTD4 [PMID 28212632, 28903495]; MT2A [PMID 22005883, 28903495]; MYL2 [PMID 28212632, 28903495]; SLC11A2 [PMID 25483413, 28903495]; SLC4A7 [PMID 17687451, 28903495]; STIM1 [PMID 24953315, 28903495]; TRPC1 [PMID 24953315, 28903495]; VDR [PMID 19515364, 20692022, 23433214, 28903495].
IGF2BP2 is affected by 17beta-estradiol [PMID 23019147]; 2,2',4,4'-Tetrabromodiphenyl ether [PMID 31675489]; 2,4,6-tribromophenol [PMID 31675489]; 2,4-dibromophenyl 2,4,6-tribromophenyl ether [PMID 31675489]; 3,3',5,5'-tetrabromobisphenol A [PMID 31675489]; 8-Br-cAMP [PMID 22079614]; Arsenic [PMID 32525701]; Arsenic Trioxide [PMID 22521957]; Bisphenol B [PMID 34186270]; N(alpha)-methyl-L-tryptophan [PMID 31054353]; Vitamin E [PMID 19244175]; all-trans-retinoic acid [PMID 33167477]; aristolochic acid A [PMID 33212167]; benzo[a]pyrene [PMID 27901495, 32717239]; benzo[a]pyrene diol epoxide I [PMID 19150397]; bisphenol A [PMID 31601247, 31675489, 37567409]; cadmium dichloride [PMID 24527689]; caffeine [PMID 35688186]; chloropicrin [PMID 26352163]; cisplatin [PMID 19561079]; cobalt dichloride [PMID 19320972]; copper(II) sulfate [PMID 19549813]; decabromodiphenyl ether [PMID 31675489]; disodium selenite [PMID 18175754]; fulvestrant [PMID 31601247].
IGF2BP2 is affected by hydralazine [PMID 17183730]; ivermectin [PMID 32959892]; lead(0) [PMID 28903495, 31636367]; methotrexate [PMID 24449571]; pirinixic acid [PMID 19710929]; polychlorobiphenyl [PMID 21334430]; ribonucleotide; sodium arsenite [PMID 37682722]; valproic acid [PMID 17183730, 19101580, 29154799].
IGF2BP2 is in a complex with CCN1.